OR51E2: pathway-derived functional interactions
Reactome functional interaction network. Organism: Homo sapiens.

OR51E2 is functionally linked, without direction, to [same complex, shared input] GNAL, GNB1, GNG13.